# CCL2 (C-C motif chemokine ligand 2)

Organism: Homo sapiens
Source: CollecTRI2
Regulator class: other regulator or complex
Content: signed links from curated resources and from text mining of abstracts (ExTRI2); counts in brackets are statements of an increase or a decrease

Activated targets (2):
- CSF1 (colony stimulating factor 1): GOA
- ITGAX (integrin subunit alpha X): GOA
